Brief summary of reciprocal regulation between AMPK and mTOR pathways
AMPK-Targeted Effector Networks in Mycobacterial Infection. Eun-Kyeong Jo, et al. Front Microbiol. 2019;10:520. PMC6429987, F1

A brief summary of reciprocal regulation between AMPK and mTOR pathways. AMPK is activated by upstream signaling pathways, including LKB1, CaMKKII, and TAK1. AMPK pathway inhibits mTOR signaling, through at least two mechanisms, i.e., phosphorylation of TSC2 via Rheb, and direct phosphorylation of RAPTOR. In addition, mTOR-S6K1 signaling pathway inhibits AMPK activation through inactivation of TAK1.

Automatic matches of the figure's words to Homo sapiens gene names (unchecked): TSC2, TSC1, RHEB, MTOR
